A lipid-related gene of Homo sapiens (LIPID MAPS Proteome Database).

Function: Binds to the sequence element 5'-AACGACCGACCTTGAG-3' of the enhancer II of hepatitis B virus genes, a critical cis-element of their expression and regulation. May be responsible for the liver-specific activity of enhancer II, probably in combination with other hepatocyte transcription factors. Key regulator of cholesterol 7-alpha-hydroxylase gene (CYP7A) expression in liver. May also contribute to the regulation of pancreas-specific genes and play important roles in embryonic development.
Similarity: Belongs to the nuclear hormone receptor family. NR5 subfamily.
Similarity: Contains 1 nuclear receptor DNA-binding domain.
Subcellular Location: Nucleus .
Subunit: Binds DNA as a monomer (By similarity). Interacts with GRIP1, NCOA2 and NR0B2. {ECO
Tissue Specificity: Abundantly expressed in pancreas, less in liver, very low levels in heart and lung. Expressed in the Hep-G2 cell line. Isoform 1 and isoform 2 seem to be present in fetal and adult liver and Hep-G2 cells.
KEGG pathways: Maturity onset diabetes of the young
Reactome pathways: Regulation of beta-cell development; Regulation of gene expression in early pancreatic precursor cells
GO function: DNA binding (IDA); ligand-activated sequence-specific DNA binding RNA polymerase II transcription factor activity (TAS); phospholipid binding (IDA); RNA polymerase II core promoter proximal region sequence-specific DNA binding (IEA); RNA polymerase II core promoter proximal region sequence-specific DNA binding transcription factor activity involved in positive regulation of transcription (IEA); RNA polymerase II distal enhancer sequence-specific DNA binding transcription factor activity (TAS); sequence-specific DNA binding (IDA); sequence-specific DNA binding transcription factor activity (IDA); steroid hormone receptor activity (IEA); transcription regulatory region DNA binding (IDA); zinc ion binding (IEA)
GO process: bile acid metabolic process (IEA); cholesterol homeostasis (IEA); embryo development (TAS); endocrine pancreas development (TAS); gene expression (TAS); homeostatic process (NAS); intracellular receptor signaling pathway (TAS); positive regulation of transcription, DNA-templated (IDA); positive regulation of viral genome replication (IDA); regulation of cell proliferation (IEA); regulation of transcription, DNA-templated (IDA); transcription initiation from RNA polymerase II promoter (TAS)
GO component: cytoplasm (IDA); nucleoplasm (TAS); nucleus (IDA)
Domains: Nuclear hormone receptor, ligand-binding; Nuclear hormone receptor, ligand-binding, core; Steroid hormone receptor; Steroidogenic_factor_1; Zinc finger, NHR/GATA-type; Zinc finger, nuclear hormone receptor-type

Name of this entry: NR5A2, nuclear receptor subfamily 5, group A, member 2 (Homo sapiens).